Pathway figure: Scheme of the effect of polyphenols on SIRT1 and NFKB signaling pathway involved in neuroinflammation
Paper: Effects of Resveratrol and other Polyphenols on Sirt1: Relevance to Brain Function During Aging. F. Sarubbo, et al. Curr Neuropharmacol. 2018 Feb;16(2):126-136. PMC5883375, F1
Text mining of the figure suggests these Homo sapiens genes: NFKB1, CHUK, IKBKB, IKBKG, IKBKE, TBK1, CD40, ARHGEF7, ASCC1, H3P40, RELA, SYT1, GORASP1, WNK1, SIRT1

Caption: Scheme of the effect of polyphenols on SIRT1 and NF-κB signaling pathway involved in neuroinflammation. Stress signals as cytokines and ROS activate astrocytes and microglia, stimulating NF-κB signaling pathway, which leads to transcription of proinflammatory genes. This cascade of intracellular events results in increased cytokine production, ROS generation, inflammation, tissue damage and aging. Polyphenols (i.e resveratrol) can reduce the level of stress signals such as ROS, by avoiding oxidative stress, and citokines by activating and protecting SIRT1, which in turns cause a suppression of inflammation. SIRT1 directly inhibits NF-κB (by deacetylating the RelA/p65 subunit at lysine 310); preventing transcription activation of proinflammatory genes.
